# NQO2, NAD(P)H dehydrogenase, quinone 2 (Homo sapiens)

Lipid-related gene in the LIPID MAPS Proteome Database (LMP000592). Gene ID 4835. UniProt P16083, Q5TD07.

Synonyms: DHQV; DIA6; NMOR2; QR2
Map Location: 6p25.2
Summary: This gene encodes a member of the thioredoxin family of enzymes. It is a cytosolic and ubiquitously expressed flavoprotein that catalyzes the two-electron reduction of quinone substrates and uses dihydronicotinamide riboside as a reducing coenzyme. Mutations in this gene have been associated with neurodegenerative diseases and several cancers. Alternative splicing results in multiple transcript variants. [provided by RefSeq, Mar 2014]
GO component: cytoplasm (IDA); nucleus (IDA)
Domains: Flavodoxin-like fold; Flavoprotein-like